MNXR117278: RXN-11999.c

Reaction: apo-4'-lycopenal = all-trans-3,4-didehydrolycopene
Not balanced or not checked.

The same reaction in each source database:
- MetaCyc RXN-11999: all-trans-3,4-didehydrolycopene => apo-4'-lycopenal
- ModelSEED rxn22301 (RXN-11999.c): 3,4-Dehydrolycopene = apo-4'-lycopenal
